Curated chemical-gene interactions, Comparative Toxicogenomics Database
Organism: Homo sapiens

The compound analog results in increased expression of mRNA:
- BAX, BBC3, TP53 (PMID 32294457)

The compound analog results in decreased expression of mRNA:
- BCL2 (PMID 32294457)

Effects on cell and tissue processes:
- the compound analog results in increased negative regulation of cell population proliferation, in Mammary Glands, Human, Cell Line, Tumor (PMID 32294457)
- the compound analog results in increased negative regulation of mitotic cell cycle, in MCF-7 Cells (PMID 32294457)
- the compound analog results in increased positive regulation of apoptotic process, in MCF-7 Cells (PMID 32294457)

Compound: Amidines (MeSH D000578)
